Curated chemical-gene interactions, Comparative Toxicogenomics Database (part 2 of 2)
Organism: Homo sapiens

- U 0126 inhibits the reaction [[Adenosine Triphosphate results in increased positive regulation of double-strand break repair] inhibits the reaction [the compound results in increased expression of and affects the localization of TP53BP1 protein]], in Bronchi, Epithelial Cells, Cell Line, Transformed, Chromosomes (PMID 32941855)
- Adenosine Diphosphate promotes the reaction [the compound results in increased positive regulation of response to DNA damage stimulus], in Bronchi, Epithelial Cells, Cell Line, Transformed, Chromosomes (PMID 32941855)
- Adenosine Diphosphate promotes the reaction [the compound results in increased positive regulation of response to DNA damage stimulus], in A549 Cells, Chromosomes (PMID 32941855)
- Adenosine Diphosphate promotes the reaction [[the compound results in increased positive regulation of response to DNA damage stimulus] which results in increased expression of and affects the localization of H2AX protein modified form], in Bronchi, Epithelial Cells, Cell Line, Transformed, Chromosomes (PMID 32941855)
- Adenosine Diphosphate promotes the reaction [[the compound results in increased positive regulation of response to DNA damage stimulus] which results in increased expression of and affects the localization of H2AX protein modified form], in A549 Cells, Chromosomes (PMID 32941855)
- Adenosine Diphosphate promotes the reaction [[the compound results in increased positive regulation of response to DNA damage stimulus] which results in increased expression of and affects the localization of TP53BP1 protein], in Bronchi, Epithelial Cells, Cell Line, Transformed, Chromosomes (PMID 32941855)
- Adenosine Diphosphate promotes the reaction [[the compound results in increased positive regulation of response to DNA damage stimulus] which results in increased expression of and affects the localization of TP53BP1 protein], in A549 Cells, Chromosomes (PMID 32941855)
- Adenosine Diphosphate promotes the reaction [[the compound results in increased positive regulation of response to DNA damage stimulus] which results in increased phosphorylation of MAPK1 protein], in Bronchi, Epithelial Cells, Cell Line, Transformed (PMID 32941855)
- Adenosine Diphosphate promotes the reaction [[the compound results in increased positive regulation of response to DNA damage stimulus] which results in increased phosphorylation of MAPK3 protein], in Bronchi, Epithelial Cells, Cell Line, Transformed (PMID 32941855)
- Adenosine Monophosphate promotes the reaction [the compound results in increased positive regulation of response to DNA damage stimulus], in Bronchi, Epithelial Cells, Cell Line, Transformed, Chromosomes (PMID 32941855)
- Adenosine Monophosphate promotes the reaction [[the compound results in increased positive regulation of response to DNA damage stimulus] which results in increased expression of and affects the localization of H2AX protein], in Bronchi, Epithelial Cells, Cell Line, Transformed, Chromosomes (PMID 32941855)
- Adenosine Monophosphate promotes the reaction [[the compound results in increased positive regulation of response to DNA damage stimulus] which results in increased expression of and affects the localization of H2AX protein modified form], in Bronchi, Epithelial Cells, Cell Line, Transformed, Chromosomes (PMID 32941855)
- Adenosine promotes the reaction [the compound results in increased positive regulation of response to DNA damage stimulus], in Bronchi, Epithelial Cells, Cell Line, Transformed, Chromosomes (PMID 32941855)
- Adenosine promotes the reaction [[the compound results in increased positive regulation of response to DNA damage stimulus] which results in increased expression of and affects the localization of H2AX protein], in Bronchi, Epithelial Cells, Cell Line, Transformed, Chromosomes (PMID 32941855)
- Adenosine promotes the reaction [[the compound results in increased positive regulation of response to DNA damage stimulus] which results in increased expression of and affects the localization of H2AX protein modified form], in Bronchi, Epithelial Cells, Cell Line, Transformed, Chromosomes (PMID 32941855)
- Adenosine Triphosphate promotes the reaction [the compound results in increased positive regulation of response to DNA damage stimulus], in Bronchi, Epithelial Cells, Cell Line, Transformed, Chromosomes (PMID 32941855)
- Adenosine Triphosphate promotes the reaction [the compound results in increased positive regulation of response to DNA damage stimulus], in A549 Cells, Chromosomes (PMID 32941855)
- Adenosine Triphosphate promotes the reaction [[the compound results in increased positive regulation of response to DNA damage stimulus] which results in increased expression of and affects the localization of H2AX protein modified form], in Bronchi, Epithelial Cells, Cell Line, Transformed, Chromosomes (PMID 32941855)
- Adenosine Triphosphate promotes the reaction [[the compound results in increased positive regulation of response to DNA damage stimulus] which results in increased expression of and affects the localization of H2AX protein modified form], in A549 Cells, Chromosomes (PMID 32941855)
- Adenosine Triphosphate promotes the reaction [[the compound results in increased positive regulation of response to DNA damage stimulus] which results in increased expression of and affects the localization of TP53BP1 protein], in Bronchi, Epithelial Cells, Cell Line, Transformed, Chromosomes (PMID 32941855)
- Adenosine Triphosphate promotes the reaction [[the compound results in increased positive regulation of response to DNA damage stimulus] which results in increased expression of and affects the localization of TP53BP1 protein], in A549 Cells, Chromosomes (PMID 32941855)
- Adenosine Triphosphate promotes the reaction [[the compound results in increased positive regulation of response to DNA damage stimulus] which results in increased phosphorylation of MAPK1 protein], in Bronchi, Epithelial Cells, Cell Line, Transformed (PMID 32941855)
- Adenosine Triphosphate promotes the reaction [[the compound results in increased positive regulation of response to DNA damage stimulus] which results in increased phosphorylation of MAPK3 protein], in Bronchi, Epithelial Cells, Cell Line, Transformed (PMID 32941855)
- the compound results in increased positive regulation of response to DNA damage stimulus, in Bronchi, Epithelial Cells, Cell Line, Transformed, Chromosomes (PMID 32941855)
- the compound results in increased positive regulation of response to DNA damage stimulus, in A549 Cells, Chromosomes (PMID 32941855)
- [the compound results in increased positive regulation of response to DNA damage stimulus] which results in increased expression of and affects the localization of H2AX protein modified form, in Bronchi, Epithelial Cells, Cell Line, Transformed, Chromosomes (PMID 32941855)
- [the compound results in increased positive regulation of response to DNA damage stimulus] which results in increased expression of and affects the localization of H2AX protein modified form, in A549 Cells, Chromosomes (PMID 32941855)
- [the compound results in increased positive regulation of response to DNA damage stimulus] which results in increased expression of and affects the localization of TP53BP1 protein, in Bronchi, Epithelial Cells, Cell Line, Transformed, Chromosomes (PMID 32941855)
- [the compound results in increased positive regulation of response to DNA damage stimulus] which results in increased expression of and affects the localization of TP53BP1 protein, in A549 Cells, Chromosomes (PMID 32941855)
- Guanosine Diphosphate inhibits the reaction [the compound results in increased positive regulation of response to DNA damage stimulus], in Bronchi, Epithelial Cells, Cell Line, Transformed, Chromosomes (PMID 32941855)
- Guanosine Diphosphate inhibits the reaction [[the compound results in increased positive regulation of response to DNA damage stimulus] which results in increased expression of and affects the localization of H2AX protein modified form], in Bronchi, Epithelial Cells, Cell Line, Transformed, Chromosomes (PMID 32941855)
- Guanosine Diphosphate inhibits the reaction [[the compound results in increased positive regulation of response to DNA damage stimulus] which results in increased expression of and affects the localization of TP53BP1 protein], in Bronchi, Epithelial Cells, Cell Line, Transformed, Chromosomes (PMID 32941855)
- Guanosine inhibits the reaction [the compound results in increased positive regulation of response to DNA damage stimulus], in Bronchi, Epithelial Cells, Cell Line, Transformed, Chromosomes (PMID 32941855)
- Guanosine inhibits the reaction [[the compound results in increased positive regulation of response to DNA damage stimulus] which results in increased expression of and affects the localization of H2AX protein modified form], in Bronchi, Epithelial Cells, Cell Line, Transformed, Chromosomes (PMID 32941855)
- Guanosine inhibits the reaction [[the compound results in increased positive regulation of response to DNA damage stimulus] which results in increased expression of and affects the localization of TP53BP1 protein], in Bronchi, Epithelial Cells, Cell Line, Transformed, Chromosomes (PMID 32941855)
- Guanosine Triphosphate inhibits the reaction [the compound results in increased positive regulation of response to DNA damage stimulus], in Bronchi, Epithelial Cells, Cell Line, Transformed, Chromosomes (PMID 32941855)
- Guanosine Triphosphate inhibits the reaction [[the compound results in increased positive regulation of response to DNA damage stimulus] which results in increased expression of and affects the localization of H2AX protein modified form], in Bronchi, Epithelial Cells, Cell Line, Transformed, Chromosomes (PMID 32941855)
- Guanosine Triphosphate inhibits the reaction [[the compound results in increased positive regulation of response to DNA damage stimulus] which results in increased expression of and affects the localization of TP53BP1 protein], in Bronchi, Epithelial Cells, Cell Line, Transformed, Chromosomes (PMID 32941855)
- Inosine Diphosphate inhibits the reaction [the compound results in increased positive regulation of response to DNA damage stimulus], in Bronchi, Epithelial Cells, Cell Line, Transformed, Chromosomes (PMID 32941855)
- Inosine Diphosphate inhibits the reaction [[the compound results in increased positive regulation of response to DNA damage stimulus] which results in increased expression of and affects the localization of H2AX protein modified form], in Bronchi, Epithelial Cells, Cell Line, Transformed, Chromosomes (PMID 32941855)
- Inosine Diphosphate inhibits the reaction [[the compound results in increased positive regulation of response to DNA damage stimulus] which results in increased expression of and affects the localization of TP53BP1 protein], in Bronchi, Epithelial Cells, Cell Line, Transformed, Chromosomes (PMID 32941855)
- Inosine inhibits the reaction [the compound results in increased positive regulation of response to DNA damage stimulus], in Bronchi, Epithelial Cells, Cell Line, Transformed, Chromosomes (PMID 32941855)
- Inosine inhibits the reaction [[the compound results in increased positive regulation of response to DNA damage stimulus] which results in increased expression of and affects the localization of H2AX protein modified form], in Bronchi, Epithelial Cells, Cell Line, Transformed, Chromosomes (PMID 32941855)
- Inosine inhibits the reaction [[the compound results in increased positive regulation of response to DNA damage stimulus] which results in increased expression of and affects the localization of TP53BP1 protein], in Bronchi, Epithelial Cells, Cell Line, Transformed, Chromosomes (PMID 32941855)
- NF157 compound inhibits the reaction [the compound results in increased positive regulation of response to DNA damage stimulus], in Bronchi, Epithelial Cells, Cell Line, Transformed (PMID 32941855)
- NF157 compound inhibits the reaction [[the compound results in increased positive regulation of response to DNA damage stimulus] which results in increased expression of and affects the localization of H2AX protein modified form], in Bronchi, Epithelial Cells, Cell Line, Transformed (PMID 32941855)
- NF157 compound inhibits the reaction [[the compound results in increased positive regulation of response to DNA damage stimulus] which results in increased expression of and affects the localization of TP53BP1 protein], in Bronchi, Epithelial Cells, Cell Line, Transformed, Cell Nucleus (PMID 32941855)
- N,N''-1,4-butanediylbis(N'-(3-isothiocyanatophenyl))thiourea inhibits the reaction [the compound results in increased positive regulation of response to DNA damage stimulus], in Bronchi, Epithelial Cells, Cell Line, Transformed, Cell Nucleus (PMID 32941855)
- N,N''-1,4-butanediylbis(N'-(3-isothiocyanatophenyl))thiourea inhibits the reaction [[the compound results in increased positive regulation of response to DNA damage stimulus] which results in increased expression of and affects the localization of H2AX protein modified form], in Bronchi, Epithelial Cells, Cell Line, Transformed, Cell Nucleus (PMID 32941855)
- N,N''-1,4-butanediylbis(N'-(3-isothiocyanatophenyl))thiourea inhibits the reaction [[the compound results in increased positive regulation of response to DNA damage stimulus] which results in increased expression of and affects the localization of TP53BP1 protein], in Bronchi, Epithelial Cells, Cell Line, Transformed, Cell Nucleus (PMID 32941855)
- Suramin inhibits the reaction [the compound results in increased positive regulation of response to DNA damage stimulus], in Bronchi, Epithelial Cells, Cell Line, Transformed, Cell Nucleus (PMID 32941855)
- Suramin inhibits the reaction [[the compound results in increased positive regulation of response to DNA damage stimulus] which results in increased expression of and affects the localization of H2AX protein modified form], in Bronchi, Epithelial Cells, Cell Line, Transformed, Cell Nucleus (PMID 32941855)
- Suramin inhibits the reaction [[the compound results in increased positive regulation of response to DNA damage stimulus] which results in increased expression of and affects the localization of TP53BP1 protein], in Bronchi, Epithelial Cells, Cell Line, Transformed, Cell Nucleus (PMID 32941855)
- Uridine Diphosphate inhibits the reaction [the compound results in increased positive regulation of response to DNA damage stimulus], in Bronchi, Epithelial Cells, Cell Line, Transformed, Chromosomes (PMID 32941855)
- Uridine Diphosphate inhibits the reaction [[the compound results in increased positive regulation of response to DNA damage stimulus] which results in increased expression of and affects the localization of H2AX protein modified form], in Bronchi, Epithelial Cells, Cell Line, Transformed, Chromosomes (PMID 32941855)
- Uridine Diphosphate inhibits the reaction [[the compound results in increased positive regulation of response to DNA damage stimulus] which results in increased expression of and affects the localization of TP53BP1 protein], in Bronchi, Epithelial Cells, Cell Line, Transformed, Chromosomes (PMID 32941855)
- Uridine Triphosphate inhibits the reaction [the compound results in increased positive regulation of response to DNA damage stimulus], in Bronchi, Epithelial Cells, Cell Line, Transformed, Chromosomes (PMID 32941855)
- Uridine Triphosphate inhibits the reaction [[the compound results in increased positive regulation of response to DNA damage stimulus] which results in increased expression of and affects the localization of H2AX protein modified form], in Bronchi, Epithelial Cells, Cell Line, Transformed, Chromosomes (PMID 32941855)
- Uridine Triphosphate inhibits the reaction [[the compound results in increased positive regulation of response to DNA damage stimulus] which results in increased expression of and affects the localization of TP53BP1 protein], in Bronchi, Epithelial Cells, Cell Line, Transformed, Chromosomes (PMID 32941855)

Compound: Cesium-137 (MeSH C000614989)
